SCC2 (SGD:S000002588)
GO-CAM causal activity model. Organism: Saccharomyces cerevisiae S288C.

Annotated activities:
- SCC2 acts in protein localization to chromatin [PMID 18708580]
- SCC2 acts in tRNA gene clustering [PMID 19948494]
- SCC2 acts in mitotic chromosome condensation [PMID 19948494]
- SCC2 acts in establishment of mitotic sister chromatid cohesion (input MCD1; input SMC1; input IRR1) [PMID 10882066]
- SCC2 acts in double-strand break repair [PMID 11448778]
- SCC2 acts in rDNA chromatin condensation [PMID 18708580]
- SCC2 acts in transcription-dependent tethering of RNA polymerase II gene DNA at nuclear periphery [PMID 19948494]
- SCC2 acts in establishment of protein localization to chromatin [PMID 10882066]
- SCC2 acts in replication-born double-strand break repair via sister chromatid exchange [PMID 16888651]
Other statements:
- SCC2 (contributes to kinetochore binding) [PMID 28938124]
- SCC2 (located in 2-micrometer circle DNA) [PMID 17670945]
- SCC2 (located in chromatin) [PMID 9990856]
- SCC2 (located in cytosol) [PMID 22932476]
- SCC2 (located in nucleus) [PMID 22932476]
- SCC2 (part of SMC loading complex) [PMID 10882066]